phenolic malonylglucosides biosynthesis

Source: MetaCyc pathway diagram

Identifier: PWY-6930

Processes:
1. UDP-α-D-glucose + 2-naphthol => UDP + 2-naphthol glucoside + H+
2. 2-naphthol glucoside + malonyl-CoA => 2-naphthol 6'-O-malonylglucoside + coenzyme A
   catalysed by: phenolic glucoside malonyltransferase
3. 1-naphthol + UDP-α-D-glucose => UDP + 1-naphthol glucoside + H+
4. malonyl-CoA + 1-naphthol glucoside => 1-naphthol 6'-O-malonylglucoside + coenzyme A
   catalysed by: phenolic glucoside malonyltransferase
5. malonyl-CoA + 4-methylumbelliferyl glucoside => 4-methylumbelliferone 6'-O-malonylglucoside + coenzyme A
   catalysed by: phenolic glucoside malonyltransferase
